Curated chemical-gene interactions, Comparative Toxicogenomics Database (part 4 of 18)
Organism: Homo sapiens

- OR5E1P, OR5H14, OR5H15, OR5H2, OR5H6, OR5K2, OR5K3, OR5K4, OR5P2, OR5P3, OR5T1, OR5V1, OR5W2, OR6A2, OR6C4, OR6C65, OR6C74, OR6K2, OR6K6, OR6N2, OR6S1, OR6W1P, OR6X1, OR7A17, OR7C1, OR8K3, OR9A2, OR9A4, OR9G4, OR9Q1, LTO1, OSCAR, OSR1, OSTCP1, OTOP1, OTOP2, OTOR, OTOS, OTUB2, OTUD5, OTUD7B, OVCH2, OXER1, OXGR1, P2RX6, P2RX6P, P2RY12, P3H2, P3H3, P4HA2, P4HA3, PABPC4L, PADI1, PADI2, PADI3, PAGE4, PAIP2, PAK2, PANK1, PAOX, PAPOLG, PAPSS2, PAQR5, PAQR6, PARM1, PARP1, PARP11, PARP15, PART1, PARVG, PAXX, PBK, PBX2, PBX4, PCARE, PCAT4, PCBP1, PCDH1, PCDH11X, PCDH11Y, PCDH12, PCDH15, PCDH20, PCDH9, PCDHA12, PCDHB13, PCDHB19P, PCDHB3, PCDHB5, PCDHGA5, PCGF5, PCNAP1, PCSK1N, PCYOX1, PDCD6, PDCD6IP, PDCL2, PDE1C, PDE3A, PDE3B, PDE4A, PDE6H, PDE7A, PDE9A, PDGFA, PDGFC, PDGFRL, PDHA2, PDILT, PDK1, PDK4, PDLIM3, PDLIM4, PDLIM5, PDSS2, PDZK1, PDZRN3, PEBP1, PECAM1, PELI2, PELI3, PER1, PER2, PEX14, PEX5L, PFDN2, PFDN5, PFKFB4, PFKP, PGA5, PGAM5, PGBD5, PGBP, PGF, PGLYRP3, PGM2, PGM2L1, PGR, PHF11, PHF21B, PHF24, PHKG1, PHLDA2, PHLDB1, PHOX2A, PHTF2, PHYHD1, PHYHIP, PHYKPL, PICK1 (PMID 27901495)
- PIGB, PIGR, PIGS, PIGU, PIGY, PIK3CD, PIK3CG, PIK3IP1, PIK3R5, PIP5K1B, PITRM1, PITX1, PITX3, PIWIL3, PKD1L1, PKD1L3, PKD2, PKDCC, PKDREJ, PKHD1, PKHD1L1, PKIA, PKIG, PKN3, PKNOX2, PKP1, PLAAT3, PLA2G2D, PLA2G2F, PLA2G5, PLAAT5, PLAC9P1, PLAU, PLCB1, PLCB2, PLCH1, PLCH2, PLCL1, PLCL2, PLCXD3, PLCZ1, PLD5, PLD6, PLEC, PLEKHG4, PLEKHG4B, PLEKHO2, PLG, PLIN1, PLIN2, PLIN5, PLK1, PLK5, PLLP, PLPPR3, PLPPR5, PLSCR1, PLSCR2, PLXNA3, PLXNA4, PLXNC1, PM20D1, PMCHL2, PMF1, PMP22, PMS2P5, PNLIPRP3, PNMA1, PNMT, PODN, PODXL2, POGLUT1, POLD2, POLE2, POLG2, POLL, POLR1H, POLR2C, POLR3A, POM121C, POMP, POMT1, POPDC1, POPDC3, POSTN, POTEC, POTED, POTEH, POU3F2, POU4F1, POU4F3, POU5F1B, PP12613, PPAN, PPARGC1B, PPBPP2, PPFIA3, PPIAL4A, PPIL2, PPM1A, PPM1E, PPM1M, PPP1R11, PPP1R14A, PPP1R14B, PPP1R18, PPP1R1A, PPP1R1B, PPP1R1C, PPP1R27, PPP1R2C, PPP1R35, PPP1R3C, PPP1R3G, PPP1R8, PPP2R2C, PPP3CC, PPP4C, PPP6C, PPY, NPY4R, PQBP1, PRAMEF11, PRAMEF12, PRB1, PRB2, PRB4, PRDM12, PRDM16-DT, PRDX1, PRDX6, PRELID3A, PREX2, PRF1, PRG1, PRG2, PRG3, PRICKLE3, PRIMA1, PRKAB2, PRKAG2, PRKAG3, PRKAR1B, PRKAR2A, PRKCG, PRKD1, PRKD3, PRKG1, PRKG2, PRKRIP1 (PMID 27901495)
- PRLR, PRM2, PRMT3, PRNP, PROB1, PROCA1, PRODH, PROK1, OPRPN, PROP1, PRORSD1P, PROS1, PROX1, PRPF18, PRPF19, PRR29, PRR35, PRR4, PRR5, PRR5L, PRR7, PRRC1, PRRT4, PRSS21, PRSS33, PRSS37, PRUNE2, PSD4, PSG1, PSG10P, PSG11, PSG2, PSG3, PSG5, PSG6, PSG7, PSG8, PSG9, PSKH2, PSMA4, PSMB8, PSMD11, PSMD12, PSMD2, PSMD4, PSMF1, PTCH2, PTENP1, PTGDR, PTGDR2, PTGFR, PTGR1, PTH1R, PTH2R, PTMS, PTP4A2, PTP4A3, PTPDC1, PTPMT1, PTPN12, PTPN5, PTPRD, PTPRJ, PTPRN, PTPRO, PTPRZ1, PTTG2, PUF60, PUS7, PVR, NECTIN3, PVT1, PWWP2A, PXK, PXMP4, PXN, PXYLP1, PYDC2, PYGB, PYHIN1, PYROXD2, PYY, PZP, QNG1, QPCT, QRFPR, QSOX2, QTGAL, R3HDM1, R3HDML, RAB11FIP1, RAB20, RAB27A, RAB32, RAB39A, RAB3C, RAB3D, RAB43, RAB6C, RAB9A, RABIF, RAC3, RACGAP1P1, RACK1, RAD52, RAD54L, RAD54L2, RADIL, RAG1, RALBP1, RALGAPB, RAMP2-AS1, RANBP17, RANBP3L, RANGRF, RAPGEF1, RAPGEF2, RAPGEF3, RASAL1, RASD2, RASGEF1A, RASGRF1, RASGRF2, RASGRP2, RASGRP3, RASL12, RASSF1, RASSF2, RASSF8, RAX, RBBP7, RBCK1, RBFA, RBL1, RBM11, RBM12B, RBM17, RBM22, RBM23, RBM24, RBM4, RBM41, RBM46, RBM5, RBP3, RBSN, RCAN3, RCCD1, RCL1, RCN1 (PMID 27901495)
- RCN3, RD3, RDH16, REC114, REEP4, REG1CP, REG4, REN, REXO1L2P, RFC1, RFC4, RFC5, RFPL4B, RFX6, RGCC, RGL3, RGMB, RGR, RGS12, RGS17, RGS19, RGS2, RGS4, RGS6, RGS7BP, RHBDD1, RHBDF1, RHBDF2, RHBDL1, RHBDL3, RHCG, RHOH, RHOU, RIIAD1, RIMKLA, RIMOC1, RIMS2, RIMS4, RIN2, RIOK3, RIPK1, RIPPLY2, RIT1, CARMIL2, RMP64, RNASE12, RNASE13, RNASE8, RNASEL, RNASET2, RND2, RNF103, RNF11, RNF122, RNF135, RNF141, RNF150, RNF152, RNF157, RNF169, RNF17, RNF182, RNF19B, RNF20, RNF207, RNF212, RNF215, RNF216, RNF216P1, RNF227, RNF26, RNF32-DT, RNF5P1, RNF6, RNH1, RNU11, RNU6ATAC, ROBO3, ROR2, RORB, ROS1, RPA2, RPF1, RPL10A, RPL13AP3, RPL18, RPL19, RPL24, RPL29P2, RPL31, RPL36, RPL37, RPL39L, RPL7L1, RPLP0P2, RPLP2, RPP25, RPS10P7, RPS15A, RPS16, RPS20, RPS29, RPS2P32, RPS3, RPS6KC1, RPS6KL1, RPS9, RRAGD, RRBP1, RRM1, RRN3, RRN3P1, RRP12, RRP1B, RSBN1, RSL1D1, RSPH9, RSPO3, RTEL1, RTF2, RTN1, RTN2, RTN4RL1, RTP3, RUFY1, RUFY4, RUNDC3B, RUNX1-IT1, RUNX1T1, RWDD2B, RXFP2, RXFP3, S100A10, S100A11, S100A3, S100A7P3, S100P, S1PR5, SAA1, SAA3P, SAC3D1, SAG, SAGE1, SALL1, SALL3, SAMD11, SAMD13, SAMD14, SAMD8, SAMM50 (PMID 27901495)
- SAP18, SARM1, SARS1, SAT1, SATB2, SATL1, SBF1P1, SBK1, SBK2, SBSPON, SCAP, SCARA5, SCARB1, SCARF2, SCARNA6, SCD, SCGB2A1, SCGB2B2, SCGN, SCIN, SCML1, SCN10A, SCN3B, SCN8A, SCN9A, SCNN1G, SCOC, SCP2D1, SCPEP1, SCRT1, SCUBE1, SCUBE2, SDC2, SDC3, SDC4, SDHAP1, SDHAP3, SDSL, SEC11C, SEC14L1, SEC14L2, SEC16B, SECISBP2, SEL1L2, SELENOV, SELENOO, SELPLG, SELENOT, SEMA3A, SEMA3G, SEMA4C, SEMA4G, SEMA5A, SEMA6C, SEMG2, SENP2, SEPHS2, SEPTIN11, SEPTIN12, SEPTIN14, SEPTIN4, MSRB1, SERGEF, SERHL, SERHL2, SERINC4, SERPINA1, SERPINA5, SERPINB1, SERPINB12, SERPINB6, SERPINF2, SERTAD3, SERTAD4-AS1, SERTAD4BP, SESN2, SETD1A, SETMAR, SEZ6L, SF3A3, SFMBT1, SFTPB, SFXN1, SGCA, SGCB, SGF29, SGPL1, SH2B3, SH3BGRL3, SH3GLB1, SH3PXD2B, SH3RF3-AS1, SHC2, SHFL, SHISA6, SHISA9, SHMT2, SHTN1, SIDT1, SIGLEC11, SIGLEC14, SIGLEC15, SIGLEC7, SIRPD, SIRPG, SIVA1, SIX2, SIX3, SLAMF6, SLAMF9, SLC10A3, SLC10A4, SLC12A4, SLC12A6, SLC13A5, SLC15A1, SLC15A4, SLC16A12, SLC16A13, SLC16A4, SLC16A8, SLC16A9, SLC17A6, SLC17A7, SLC18A2, SLC1A2, SLC1A4, SLC1A7, SLC22A11, SLC22A13, SLC22A25, SLC22A3, SLC22A7, SLC23A3, SLC24A2, SLC24A5, SLC25A17, SLC25A29, SLC25A3, SLC25A30, SLC25A39, SLC25A47, SLC25A5, SLC25A5-AS1, SLC26A2, SLC26A3, SLC26A8, SLC26A9, SLC28A1, SLC28A2 (PMID 27901495)
- SLC29A1, SLC2A10, SLC2A13, SLC2A4RG, SLC2A8, SLC30A3, SLC32A1, SLC34A2, SLC35A3, SLC35B1, SLC35D3, SLC35E4, SLC35H1, SLC36A3, SLC37A3, SLC38A12, SLC39A12, SLC39A3, SLC41A2, SLC44A5, SLC45A4, SLC46A2, SLC4A8, SLC4A9, SLC51B, SLC5A1, SLC5A12, SLC60A1, SLC66A1LP, SLC66A3, SLC6A1, SLC6A14, SLC6A3, SLC6A8, SLC7A10, SLC7A13, SLC7A2, SLC8A3, SLC8B1, SLC9A2, SLC9A8, SLC9B1, SLC9C1, SLCO4A1, SLCO6A1, SLFN14, SLFNL1, SLIT2, SLITRK3, SLITRK5, SLU7, SMAD2, SMAD5, SMAP1, SMC1B, SMC2, SMCP, SMDT1, PPP4R3A, SMIM10L2B, SMIM11, SMIM12, SMIM21, SMIM32, SMN2, SMPD3, SMPD4, SMS, SMYD1, SNAP47, SNAP91, SNAR-A14, SNAR-B1, SNAR-E, SNAR-G1, SNAR-I, SNCA, SNCAIP, SNF8, SNHG6, SNN, SNORA1, SNORA27, SNORA29, SNORA31, SNORA40, SNORA60, SNORA69, SNORA71E, SNORA8, SNORA80B, SNORD103A, SNORD105, SNORD113-1, SNORD113-6, SNORD114-1, SNORD114-10, SNORD114-11, SNORD114-13, SNORD114-14, SNORD114-17, SNORD114-21, SNORD114-22, SNORD114-23, SNORD114-25, SNORD114-26, SNORD114-27, SNORD114-31, SNORD114-4, SNORD114-8, SNORD115-16, SNORD115-4, SNORD115-42, SNORD115-48, SNORD15B, SNORD17, SNORD22, SNORD34, SNORD35A, SNORD36C, SNORD37, SNORD38A, SNORD38B, SNORD42A, SNORD47, SNORD55, SNORD56B, SNORD57, SNORD6, SNORD83A, SNORD83B, SNORD87, SNRPB, SNRPD1, SNRPG, SNRPN, SNTA1, SNTG2, SNTN, SNUPN, SNX2, SNX20, SNX29, SNX29P2, SNX32, SNX6, SOAT1, SOAT2, SOCS1, SOCS7 (PMID 27901495)
- SOD1, SORBS3, SORCS1, SORCS3, SOSTDC1, SOX11, SOX17, SOX21, SOX30, SOX8, SP140, SP6, SPAAR, SPACA3, SPAG17, SPAG4, SPAM1, SPARC, SPARCL1, SPATA19, SPATA22, SPATA24, SPATA2L, SPATA31A3, SPATA31A6, SPATA31D1, SPATA31F2P, SPATA31J1, SPATA6, SPCS2P4, SPDYE4, SPEF1, SPG11, SPI1, SPIN2B, SPINK1, SPINK5, SPINT4, SPIRE1, SPMIP2, SPMIP9, SPNS1, SPNS3, SPO11, SPOCD1, SPOCK2, SPOCK3, SPOP, SPP2, SPPL3, SPRR1B, SPRR2B, SPRR2C, SPRR2E, SPRR2F, SPRTN, SPSB1, SPTSSB, SRCIN1, SRP14, SRP68, SRP9, SRPK3, SRPX, SRR, SRRM1, SRRM3, SRRM4, SRRT, SRSF10, SRSF12, SRSF4, SRSF7, SRXN1, SSBP4, SSH3, SSR2, SSTR2, SSTR3, SSUH2, SSX2IP, ST6GAL1, ST6GAL2, ST6GALNAC3, ST6GALNAC5, ST6GALNAC6, ST8SIA1, STAB2, STAC, STAR, STARD13, STARD4, STARD5, STAT1, STBD1, STC1, STC2, STEAP1, STEAP1B, STEAP2, STIMATE, STIP1, STK26, STK32A, STK32B, STK32C, STMN3, STN1, STON1-GTF2A1L, STOX2, STRADA, STRIP1, STRN3, STUB1, STUM, STX11, STX2, STXBP6, SULF2, SULT1C4, SULT2A1, SULT4A1, SULT6B1, SUMF2, SUMO3, SUPT20H, SURF6, SUSD3, SUSD4, SV2B, SVOP, SVOPL, SWAP70, SYCE2, SYCP2L, SYDE1, SYN1, SYNDIG1L, SYNGR1, SYNGR3, SYNM, SYNPO2L, SYT1, SYT10, SYT13, SYT14, SYT16, SYT2, SYT9, SYTL2 (PMID 27901495)
- SZRD1, TAAR3P, TAC3, TACR3, TAF4B, TAF5, TAFA3, TAFA4, TAGAP, TAMALIN, TANC2, TAP2, TAPBP, TAS2R1, TAS2R30, TAS2R40, TAS2R8, TBATA, TBC1D19, TBC1D5, TBC1D8, TBC1D8B, TBCD, TBCEL, TBL1X, TBX18, TBX19, TBX3, TBXA2R, TCAP, TCEA1, TCF21, TCF3, TCF7, TCHH, TCHHL1, TCTN2, TDRD1, TDRD10, TDRD5, TECTB, TEDC1, TEFM, TEKT3, TENM3-AS1, TESC, TET1, TEX10, TEX101, TEX12, TEX13B, TEX2, TEX26, TEX36, TF, TFAP2B, TFAP2D, TFAP2E, TFPI, TGFA, TGFB3, TGFBI, TGIF1, TGM5, TGM6, THAP11, THAP3, THBS2, THEMIS, THRSP, THSD1P1, THUMPD1, THY1, TIAM2, TICRR, TIE1, TIMP2, TIMP4, TINAG, TINCR, TIPARP, TLCD4, TLE4, TLK1, TLL2, TLR10, TLR2, TM4SF1, TM4SF18, TM6SF1, TM6SF2, TM9SF4, TMA16, TMBIM4, TMBIM6, TMC3, TMC7, TMC8, TMCC3, TMCO2, TMCO6, TMED3, TMEFF2, TMEM106C, TMEM121, TMEM129, TMEM131, TMEM131L, TMEM132D, TMEM132E, TMEM132E-DT, TMEM144, TMEM14A, TMEM14C, TMEM150C, TMEM151A, TMEM151B, TMEM163, TMEM168, TMEM174, TMEM177, TMEM178A, TMEM179, TMEM184B, TMEM196, TMEM200A, TMEM202, TMEM215, TMEM219, TMEM229B, TMEM235, TMEM239, TMEM243, TMEM244, TMEM250, TMEM255A, TMEM256, TMEM259, TMEM268, TMEM270, TMEM272, CDC50CP, TMEM33, TMEM37, TMEM39B, TMEM42, TMEM45A, TMEM45B, TMEM71, TMEM82 (PMID 27901495)
- TMEM89, TMEM97, TMIE, TMPRSS11BNL, TMPRSS2, TMPRSS7, TMSB15A, TMSB4X, TMSB4XP8, TMTC4, TMX1, TNF, TNFRSF10A, TNFRSF11B, TNFRSF4, TNFSF9, CNOT12, TNNI1, TNP1, TNPO1, TOM1L2, TOMM20L, TOP1P1, TOP3A, TOPBP1, TOR4A, TOX, TP53AIP1, TP53BP1, TP53BP2, TP53I11, TP53TG5, TPD52L3, TPH1, TPI1, TPM1, TPP1, TPPP, TPRG1L, TPT1-AS1, TPTE, TRAF3, TRAF3IP2, TRAF3IP3, TREM1, TREM2, TREML1, TRHDE-AS1, TRIB1, TRIM2, TRIM21, TRIM27, TRIM39, TRIM4, TRIM40, TRIM42, TRIM43B, TRIM44, TRIM63, TRIM67, TRIM69, TRIM71, TRIO, TRIOBP, TRIP4, TRMT10C, TRMU, TRPA1, TRPM1, TRPV5, TSC22D2, TSGA10IP, TSGA13, TSHR, TSPAN15, TSPAN16, TSPAN18, TSPAN2, TSPAN33, TSPAN4, TSPAN5, TSPYL4, TSSK1B, TTC12, TTC27, TTC28, TTC39B, TTC9B, TTF1, TTI2, TTLL10, TTLL13, TTLL3, TTLL6, TTLL7, TTPAL, LRRC74BNL, TUBB, TUBB2A, TUBBP6, TUBG2, TULP1, TUSC2, NPRL2, TWF2, TWNK, TWSG1, TXNDC11, TYMP, TYSND1, UAP1L1, UBA1, UBAP2L, UBD, UBE2B, UBE2M, UBE2V1, UBE2Z, UBE4A, UBE4B, UBL4A, UBL4B, UBQLNL, UBR1, UBXN10, UBXN4, UBXN8, UCN, UCP2, UEVLD, UFSP2, UGCG, UGT2A1, UGT2B15, UGT3A1, UGT8, ULBP3, ULK3, UMPS, UNC45A, UNC5A, UNC5B, UNC5C, UNC5CL, UNC5D, UNC80, UNCX, UPK1A, UPK1B, UPP2 (PMID 27901495)
- UQCRB, URAD, USF1, USP27X-DT, USP30, USP32P1, USP4, USP42, USP54, UTF1, UTP14A, UTP23, VARS2, VAV1, VAX1, VAX2, VCAM1, VCAN, VCX2, VCX3B, VDAC1, VDAC3, VEGFB, VESTAR, VGF, VGLL2, VIPR1, VIPR2, VKORC1, VMO1, VNN1, VNN2, VPS13D, VPS16, VPS18, VPS36, VPS39, VRK3, VSIG1, VSTM2B, VSTM4, VTRNA1-3, VTRNA2-1, VWA3B, VWCE, WARS2, WASH5P, WASL, GALNT17, WDFY1, WDFY2, WDR41, WDR59, WDR70, WDR82, WDR90, WDSUB1, WDTC1, WFDC1, WFDC12, WFDC13, WFDC3, WHRN, WIF1, WIPF3, WIZ, WNK2, WNT11, WNT6, WNT7B, WNT8B, WNT9A, WNT9B, WRN, WSCD2, WT1, WWC3, WWP2, XCL1, XCL2, XIRP1, XK, XKR4, XKR5, XKR7, XPO6, XRN2, XYLT1, XYLT2, YAF2, YEATS4, YPEL1, YTHDC2, YTHDF1, YTHDF2, YWHAG, ZBED10P, ZBP1, ZBTB11, ZBTB14, ZBTB16, ZBTB17, ZBTB20, ZBTB8B, ZC3HAV1L, ZC3HC1, ZCCHC24, ZDBF2, ZDHHC1, ZDHHC19, ZDHHC21, ZDHHC8BP, ZFAND1, ZFAND4, ZFHX4, ZNF112, ZFP28, ZFP42, ZFPM2, ZFX, ZFYVE1, ZFYVE21, ZG16, ZG16B, ZKSCAN8P1, ZMAT3, ZMAT4, ZMIZ1, ZMYM2, ZMYND10, ZMYND8, ZNF101, ZNF124, ZNF154, ZNF160, ZNF195, ZNF212, ZNF213, ZNF215, ZNF219, ZNF222, ZNF232, ZNF234, ZNF236, ZNF253, ZNF26, ZNF264, ZNF274, ZNF275, ZNF287 (PMID 27901495)
- NOAZFP, ZNF334, ZNF343, ZNF347, ZNF354C, ZNF358, ZNF385B, ZNF426, ZNF429, ZNF43, ZNF439, ZNF445, ZNF454, ZNF471, ZNF483, ZNF492, ZNF497, ZNF507, ZNF512, ZNF512B, ZNF525, ZNF534, ZNF548, ZNF552, ZNF566, ZNF569, ZNF580, ZNF583, ZNF585A, ZNF600, ZNF605, ZNF607, ZNF608, ZNF610, ZNF611, ZNF620, ZNF630, ZNF638, ZNF648, ZNF660, ZNF675, ZNF677, ZNF680, ZNF681, ZNF688, ZNF691, ZNF701, ZNF702P, ZNF705A, ZNF714, ZNF736, ZNF75D, ZNF804B, ZNF808, ZNF83, ZNF833P, ZNF845, ZNF846, ZNF853, ZNF862, ZNF878, ZNG1C, ZNHIT1, ZNHIT6, ZNRF2, ZNRF4, ZP2, ZSCAN10, ZSCAN18, ZSCAN21, ZSCAN26, ZSCAN4, ZSWIM2, ZSWIM5, ZWILCH (PMID 27901495)
- APC (PMID 35151814)
- IFNG (PMID 22562770)

The compound results in increased expression of mRNA:
- AACSP1, AATBC, ABCA4, ABCB9, ABCG4, ABI2, ACD, ACER2, ACTBL2, ACTL8, ACTN1, ACYP1, ADAM19, ADAM28, ADAMTS12, ADAMTS16, ADAMTS7, ADCY3, ADGRA2, ADGRB2, ADGRE1, ADGRE5, ADGRF4, ADGRF5, ADORA1, AFAP1L2, AHNAK, AHNAK2, AKAP5, ALDH3B1, ALMS1-IT1, ALOX12B, ALOX5, ALOXE3, AMPH, ANK1, ANKRD13B, ANKRD18B, ANKRD30BL, ANKRD33B, ANP32B, ANXA1, ANXA2, ANXA2P2, ANXA5, AP3M2, AP4M1, APCDD1L, APCDD1L-DT, APOBEC3D, APOBEC3G, APOL3, ARAP2, ARHGAP30, ARHGAP31, ARHGEF2, ARID3A, ARID5B, ARL14, ARL6IP6, ARPC2, ARRB1, ARVCF, ASF1B, ASPHD1, ATAD5, ATP13A2, ATP1B3, ATP2B4, AUNIP, B3GALNT1, BARD1, BCL10, BCL2, BCL2L1, BCL2L15, BCL7C, BCYRN1, BDKRB2, BDNF, BEND3, BHLHE40, BHLHE41, BID, BLM, BMP1, BMPER, BNC2, BNIP3P4, BOC, BTBD19, PRMT2IP, CLMB, C18orf54, C19orf48P, C1orf116, C1QL4, C1QTNF2, C2CD3, C2CD4C, C2orf81, C4orf46, C5orf34, CACNB3, CACYBP, CAD, CALB2, CALHM5, CAMK4, CAPG, CARD11, CASC15, CASC19, CASP2, CATIP, CAVIN1, CBFB, CBX2, CCDC134, CCDC136, CCDC138, CCDC15, CCDC3, CCDC34, CCDC74A, CCDC80, CCDC85B, CCDST, CCK, CCM2L, CCN3, CCNE1, CCNO, CCP110, CCR1, CCRL2, CD274, CD320, CD44, CDA, CDC25A, CDC42BPG, CDC42EP1, CDC42EP2, CDC45, CDC6, CDCA4, CDCA5, CDCA7, CDCA7L (PMID 32234424)
- CDH11, CDK5R1, CDKL1, CDT1, CELF2, CELSR2, CENPH, CENPI, CENPK, CENPM, CENPO, CENPQ, CENPU, CENPW, CEP170B, CEP19, CEP55, CEP76, CFLAR-AS1, CGAS, CGB7, CHAF1A, CHAF1B, CHAMP1, CHEK1, CHRM2, CHRNA3, CHST14, CHST15, CHST3, CHST4, CHTF18, CIB2, CIMAP3, CIP2A, CITED1, CKAP2L, CLDN2, CLIC1, CLSPN, CMKLR2, CNPY4, COCH, COL17A1, COL6A3, COL8A1, COLGALT1, COXFA4L3, CPA4, CPAP, CPB2-AS1, CRABP2, CRACD, CRACDL, CRIP2, CSF1, CSF2, CSNK1G1, CSPG4, CSTF3, CTBP2, CTNNAL1, CTXN1, CXCL16, CYP26B1, CYTH4, DACT1, DAW1, DBN1, DCK, DCLRE1B, DDIAS, DDR1, DDX11, DDX11-AS1, DDX12P, DENND3, DES, DGKE, DGKH, DHRS9, DIAPH3, DIRAS1, DKK1, DLGAP1-AS1, DLGAP1-AS2, DLK2, DNA2, DNAI3, DNAJC9, DNALI1, DNER, DNMT1, DOCK10, DOCK3, DOK1, DONSON, DPF1, DPP4-DT, DPY19L2P1, DPY19L2P2, DRAXIN, DRD5P1, DRD5P2, DSCC1, DSE, DSG2, DSN1, DTL, DUBR, DUSP11, DUSP2, DUSP7, DUX4L26, E2F1, E2F2, E2F3, E2F8, EDN2, EED, EFEMP1, EGLN3, EHBP1L1, EHD2, EIF5B, ELK3, EMC3-AS1, EME1, EML2-AS1, EMP1, ENDOD1, ENHO, ENO2, ENTPD2, EPDR1, ERCC6L, ERFE, ERVMER34-1, ERVMER61-1, ESCO2, ETS1, ETV4, ETV5, ETV7, EXO5, EZH2, FAM110A, FAM111B, FAM124A, FAM167A (PMID 32234424)
- FAM171A2, CYRIA, FANCA, FANCB, FANCD2, FANCG, FANCI, FANCL, FANCM, FAT2, FBLIM1, FBLN1, FBN2, FBXO39, FBXO5, FCMR, FCRLA, FEN1, FENDRR, FGF5, FGFR1, FHDC1, FHL3, FIGNL1, FIRRM, FLNA, FLRT2, FLT1, FMNL2, FMNL3, FOXA3, FOXD2, FOXF1, FOXF2, FOXL1, FRMD8, FSTL3, FXYD3, FXYD5, GALNT5, GAREM2, GAS2L2, GAS6-DT, GATA2, GDF11, GEM, GEMIN4, GEN1, GGT5, GINS1, GINS2, GINS3, GIPR, GJA1, GJA3, GJB3, GLI2, GLI3, GLP2R, GMIP, GMNN, GNG2, GNL3L, GNPDA1, GPC2, GPD2, GPM6B, GPR161, GPR50, GPR75, GPR85, GPRC5A, GPRIN1, GPRIN3, GRIN2C, HAND2, HAS3, HASPIN, HAUS1, HAVCR1, HDAC7, HDAC9, HDGFL3, HDX, HEG1, HELLS, HES4, HIF1A, HILPDA, HLA-DQB1, HMCN2, HMGA1, HNRNPA1P33, HNRNPM, HOMER3, HOXB8, HOXB9, HRH1, HROB, HSPA6, HSPG2, HTR3A, ICAM5, IDS, IER5L, IFI16, IFI44L, IGFBP6, IGFL2, IGFL2-AS1, IGFL4, IGHV1OR15-6, IGKV1OR-2, IGSF1, IKZF3, IL12A, IL17RD, IL33R, IL36R, IL21R, IL27RA, IL31RA, IL34, IL7R, IMPDH1, IMPDH1P10, INF2, INHBB, INKA1, INO80C, INPP5J, INSC, IQGAP1, IRAG2, IRF8, ISM1, ITGA3, ITGB2-AS1, ITGB4, ITM2A, JAG2, JCAD, JPH1, KANK3, KCNA1, KCNK1, KCNK6, KCNN4, KCNQ3, KCNV1 (PMID 32234424)
- KCTD14, KDELR3, KIF11, KIF18B, KIF20B, KIF2A, KIRREL1, KLF4, KLHL4, KNTC1, KRT14, KRT16, KRT20, KRT6A, KRT8, KRT80, KRT8P3, KRT8P36, KRT8P45, LAD1, LAMA1, LAMA4, LAMC2, LAMP3, LBH, LCA5, LFNG, LHX2, LHX5, LIG1, LIMK2, LINC00313, LINC00324, LINC00460, LINC00484, LINC00519, LINC00525, LINC00707, LINC00839, LINC00887, LINC00941, LINC01085, LINC01116, LINC01133, LINC01303, LINC01411, LINC01480, LINC01588, LINC01629, LINC01822, LINC02015, LINC02057, LINC02541, LINC02550, LINC02802, LMNB2, LMO2, LNCOG, LPCAT1, LRFN1, LRR1, LRRC1, LRRC75A, LSM11, LSR, LUCAT1, LYAR, LYPD1, LYPD6, LYSMD4, LZTS1, MAGEC1, MANCR, MAP1A, MAP4K2, MAP4K4, MAP7D1, MAP7D2, MAPK11, MAPK7, MAPKAPK3, MAPRE1, MARCHF3, MARCKS, MARCO, MAST4, MBOAT1, MCIDAS, MCM10, MCM3, MCM4, MCM5, MCM6, MCM7, MCM8, MCOLN3, MDFI, MDK, MEDAG, MELK, MELTF, MEOX2, MET, MEX3B, MGLL, MILR1, MIR17HG, MIR3189, MIR34AHG, MIR4435-2HG, MIR663AHG, MIS18A, MLKL, MMD, MMP10, MMP12, MMP28, MND1, MNS1, MORC4, MOXD1, MPRIP, MSH2, MSH6, MSN, MST1R, MSX2, MSX2P1, MTA2, MTBP, MTFR2, MTHFD1L, MTSS2, MUC13, MUC19, MYADM, MYB, MYBL2, MYBPH, MYO10, MYO3A, MYOSLID, MYRF, NAB2, NANP, ASPNAT, NBEAP1, NBL1, NCAPG, NCAPH (PMID 32234424)
- NCDN, NCEH1, NCKIPSD, NDE1, NECTIN1, NEDD1, NEMP1, NES, NEURL3, NFE2L3, NFKB2, NGB, NGFR, NLRC3, NLRP1, NOCT, NOD1, NOP14-AS1, NOSTRIN, NPM1P9, NPM3, NPR1, NPTXR, NPY1R, NPY4R, NR2C2AP, NR4A3, NRAV, NRGN, NRM, NTAN1, NUAK2, NUDT1, NUDT10, NUP188, NUP205, NUP93, NXT1, OAS3, OR5BH1P, ORC1, ORC6, OSR1, OXCT1, OXGR1, PACSIN3, PADI3, PAFAH1B3, PAPSS1, PAQR4, PASK, PAX9, PCBP4, PCDH12, PCDHA7, PCLAF, PDE1C, PDGFRB, PDLIM4, PEAR1, PELI3, PEX5L, PGAP1, PGM2L1, PHACTR1, PHEX, PHF13, PHLDB1, PHTF2, PHYHIP, PICART1, PIGW, PIK3CD, PIK3CG, PINCR, PITPNM3, PKIA, PKM, PKMYT1, PLAGL2, PLAUR, PLCD3, PLCXD2, PLEK2, PLEKHA4, PLEKHA8P1, PLEKHG2, PLEKHG4, PLEKHG6, PLEKHN1, PLEKHO2, PLK4, PLOD2, PLP2, PLSCR1, PLXNA1, PLXNA3, PLXNB3, PMEPA1, PML, PMP22, PNMA1, PNMA2, POGLUT3, POLA1, POLA2, POLD3, POLE2, POLQ, POLR3G, POM121L9P, POMZP3, POU3F1, PPM1J, PPP2R2A, PPP4R1L, PPT1, PRDM8, PRECSIT, PRKCQ-AS1, PRR19, PRR5L, PRR7-AS1, PSMD10P2, PTHLH, PTPRG-AS1, PTX3, PURG, PVT1, PXDN, PXN, PYGO1, PYHIN1, QRFPR, RAB3IL1, RAC2, RAD51, RAD51AP1, RAD54L, RAET1E, RAET1L, RALGDS, RAPGEF3, RARG, RASSF2, RASSF3, RBBP8, RBL1, RCC2, RECQL4 (PMID 32234424)
- RELL1, RFC3, RFPL4A, RFWD3, RFX2, RGMA, RGS16, RGS19, RGS2, RGS4, RHBDF1, RHBDL2, RHBDL3, RHEBL1, RHNO1, RHOD, RHOV, RIBC2, RIMS4, RIN1, RINL, RMI2, RNASE7, RNASEH2A, RND3, RNF122, RNF24, RNU6-2, RNU6-8, ROPN1L, ROR2, RPA2, RPL23AP53, RPL23AP7, RPL5P12, RPP25, RPS2P37, RPS6KL1, RRM1, RTN2, RTTN, S100A14, S100A4, S100A9, S1PR2, SAC3D1, SAMD1, SAMD15, SBK1, SCARA3, SCN2A, SCN3B, SCRN1, SDC3, SDR16C5, SEMA3C, SEPTIN3, SEPTIN5, SERF1B, SERPINB5, SERPINB7, SFR1, SGK1, SH3BP5, SHISA2, SHOC1, SHROOM3, SIK1, SINHCAF, SIX1, SKA1, SKA3, SLBP, SLC10A3, SLC12A4, SLC16A1-AS1, SLC1A5, SLC22A11, SLC25A45, SLC25A47, SLC26A2, SLC27A3, SLC29A1, SLC35E4, SLC35F2, SLC36A1, SLC36A4, SLC39A6, SLC52A2, SLC52A3, SLC66A1LP, SLC6A17, SLC75A1, SLC7A1, SLC7A6, SMC2, SMIM29, SMTN, SNAI2, SNHG12, SNORA65, SNORD116-6, SNORD116-7, SNORD12B, SNORD20, SNORD46, SNORD83A, SNORD93, SNX18P7, SOCS1, SPANXC, SPANXD, SPATA12, SPC25, SPHK1, SPIN4, SPINK5, SPMIP9, SPOCD1, SPRED2, SPTB, SRC, SRGAP1, SRRM3, SRRT, ST3GAL5, STAC, STAMBPL1, STAT4, STC1, STEAP1B, STEAP2, STIL, STK32A, STMN4, STON2, STRIP2, STX11, STX6, STYK1, SUSD2, SUV39H2, SVEP1, SYCE2, SYDE1, SYT13, SYT16, SYT8, SYTL2, TAGLN2 (PMID 32234424)
- TAP2, TBC1D10C, TBC1D22B, TBX15, TBX20, TBX2-AS1, TBX5-AS1, TCEAL2, TCEAL3, TCF19, TCOF1, TEAD2, TEDC1, TEDC2, TES, TEX10, TEX15, TFAP2A, TGFA, TGFB1, TGFB3, TGIF2LX, THBS2, THSD1, TICRR, TIPIN, TLCD3A, TLE4, TLR6, TM4SF19, TMCC2, TMEM107, TMEM109, TMEM151A, TMEM171, TMEM201, TMEM243, TMEM26, TMEM40, TMEM44, TMSB15A, TNC, TNFRSF10D, TOE1, TONSL, TOR4A, TP53I11, TRABD2A, TRAF5, TRAV13-2, TRAV8-5, TREH, TREX2, TRHDE-AS1, TRIM29, TRIM31, TRIM36, TRIM45, TRIM47, TRIM54, TRIM55, TRIP13, TRIP6, TRPA1, TTL, TTLL4, TUBA1B, TUBB, TYRO3, UBE2T, UHRF1, ULBP2, UPK3B, USH1G, USP1, UXS1, VCAN, VCL, VDR, VEGFC, VGLL3, VOPP1, VSIG1, VTRNA1-2, VTRNA1-3, WDHD1, WDR62, WDR76, WFDC21P, WNT10B, WNT4, WNT7B, XKRX, XRCC2, XRCC3, YEATS2, YPEL4, YWHAEP1, ZCCHC18, ZEB2, ZFP69B, ZGRF1, ZMIZ1-AS1, ZMYND15, ZNF100, ZNF22-AS1, ZNF273, ZNF337, ZNF347, ZNF385A, ZNF430, ZNF462, ZNF474, ZNF486, ZNF488, ZNF503, ZNF519, ZNF530, ZNF551, ZNF578, ZNF665, ZNF669, ZNF679, ZNF681, ZNF714, ZNF724, ZNF730, ZNF738, ZNF850, ZNF860, ZNF90, ZSWIM4, ZWILCH, ZWINT (PMID 32234424)
- A2M, AAMDC, ABCC1, ACSL6, ACTC1, ADAMTS1, ADCY7, ADGRE3, ADGRE4P, ADPRH, AEBP2, AGRP, AKAP17A, AKR1B15, ANGPT2, ANGPTL1, ANGPTL5, ANKLE2, ANKRD18A, ANKRD53, ANKRD60, ANOS1, AOPEP, APBA1, APBB1IP, APOC1, APOL1, APP, AQP7, ARHGAP36, ARHGEF28, ARSG, ASB11, ASB14, ASB5, ASCL2, ASPA, AZGP1, B3GALT5, B3GNT3, BAG2, BAZ1A, BCAR1, BEST3, BMAL2, BPY2B, BRMS1L, BSN, BTG4, C1orf216, C1QTNF5, FAM194C, C4B, C4orf36, C5, C6orf141, C7orf33, C8orf33, C8orf58, CACNA1D, CALCR, CALN1, CAMP, CAP2, CBLN4, CCDC116, CCDC74B, CCL16, CCL2, CCPG1, CCR9, CD160, CD36, CD5L, CD7, CD83, CD8B, CDCP1, CDH6, CDH7, CDK9, CDR1, CEBPD, CEP120, CFAP251, CFAP69, CFHR3, CHAC2, CHST5, CHST6, CKMT2, CLCA2, CLEC3A, CLEC4E, CLIP4, CLMN, CLVS1, CMTM1, CMTM3, CNBD2, CNGA3, CNTLN, CNTN5, COL12A1, COL7A1, COX7B2, CP, CPLANE2, CPS1-IT1, CREB3L3, CSAG2, CSF2RA, CSGALNACT1, CTHRC1, CTLA4, CXCL2, CYP21A2, CYTH3, DENND1B, DENND2D, DGKG, DIO3, DIRAS2, DKKL1, DLL1, DLST, DMD, DMTF1, DNAAF1, DNAI4, DNAJC12, DNASE2, DNMT3L, DOC2GP, DSP, DUOX1, EFHC2, EFNB1, ELAPOR1, ELAVL3, EMC1, EMP2, EPB41L4A, EPPK1, ERMAP, ERVH48-1, ESF1, ETFB, ETNK2, EVA1C (PMID 22316170)
- EXO1, EXOC3L4, F10, F11, FAAH, FAM133A, FAM13C, FAM171A1, FAM177A1, FAM20A, FAM218A, FAM81A, FARP2, FBP2, FBXL16, FBXO25, FBXW10, FBXW7, FCER1A, FCN2, FECH, FERMT1, FGB, FGD4, FHL2, FKBP10, FKBP6, FLRT3, FMR1NB, FOXP2, FRZB, FSCN3, FSTL5, FZD10, GABRA6, GALNT12, GALNT14, GALNT6, GARIN3, GBE1, GBP7, GDNF, GFI1, GFRA4, GGTLC1, GIMAP1, GJA8, GJA9, GJB2, GLIPR2, GNRHR, GNS, GPAA1, GPR18, GPR45, GPSM1, GPX1, GREM2, GRID1, GRIN2B, GSN, HAL, HCN1, HELQ, HEXB, HIPK3, HK1, HLA-DRB4, HMGCL, HNRNPD, HOXA13, HOXB2, HOXC4, HPD, HPGDS, HRCT1, HSF2BP, HSPB1, HTATIP2, ICOSLG, IFI27L2, IFITM2, IFNAR2, IFNLR1, IGF2, IGLL1, IKBKE, IKBKG, IL13RA2, IL36A, IL4I1, IL9, ING4, INPP4B, INPP5D, INSL4, IQCF5, IQCH, IRS2, ITGA1, ITGA11, ITGAX, ITGB2, ITM2B, ITPR1, ITPR3, JAML, KBTBD8, KCNAB3, KCNH5, KCNJ2, KCNJ3, KCNQ1, KHNYN, KIF3B, KIF3C, KIR3DL3, KLHL42, KLK3, KLRC1, KLRC2, KLRD1, KRT33A, LAMA3, LCN12, LCN2, LEF1, LINC00161, LINC00312, LINC01554, LITAF, LMCD1, LRAT, LRGUK, LRTM1, LY6D, LY6G6E, LYPD6B, MACIR, MAFB, MAFG, MAGEA10, MAGEB4, MAP1LC3B, MAP9, MATN3, MC1R, MC4R, MCHR2, MCTP1 (PMID 22316170)
- ME1, MED18, MLN, MMP19, MMP23B, MMP26, MOB3B, MOBP, MOCOS, MPHOSPH8, MPP2, MRGPRD, MROH9, MSRB2, MTMR8, MTMR9, MXRA8, MYO1A, MYO1C, MYOCD, MYOT, N4BP2L1, NADSYN1, NAP1L2, NAP1L3, NDRG1, NEFL, NFKBID, NIM1K, NKX3-2, NLGN3, NLRP11, NLRP7, NMI, NOG, NOVA2, NOX4, NPAS1, NPM2, NPNT, NPPB, NR4A1, NRAP, NRXN1, NRXN3, NSG1, OAF, OIT3, OLFM3, OPTN, OR10G3, OR11A1, OR1J4, OR1S2, OR2L2, OR4K13, OR51G1, OR52N5, OR5D18, OR5H6, OR7A5, OR8U1, OSBPL10, P4HA2, PABPC5, PCDH11Y, PCDHAC2, PCDHB12, PCSK5, PDE4B, PDE5A, PDE6H, PDIA2, PDLIM2, PDLIM3, PDX1, PDYN, PF4V1, PHF1, PIEZO2, PKD2, PLAAT3, PLCB4, PLEK, PLIN2, PLXDC1, PNLIPRP1, PNMA3, PODXL2, POSTN, POU6F1, PPFIA2, PPY2P, PRKG1, PRRT1, PRSS12, PRSS22, PRTN3, PSAPL1, PSD4, PSG4, PSMC3IP, PTH2R, PTPRC, PTPRR, PZP, QSOX1, RAB15, RADIL, RAMP1, RAPGEF4, RASA3, RASGEF1B, RASSF9, RBBP9, RBM14, RBM33, RBM46, RBMXL3, RFFL, RICTOR, RIPK1, RNASE11, RNASE9, RNF40, RNFT2, RPE65, RRP1B, RSPH10B, RSPO2, RTL8C, SAG, SAMD3, SAMD9, SATB1, SCUBE2, SDCBP, SEC14L3, SELE, SERAC1, SERINC2, SERPINA11, SERPINA3, SERPINB1, SERPING1, SFRP5, SGCG, SGCZ, SGSH, SIRPB2 (PMID 22316170)
- SIT1, SIX2, SLC10A1, SLC10A2, SLC15A3, SLC16A2, SLC1A1, SLC22A10, SLC25A31, SLC2A11, SLC2A8, SLC46A2, SLC5A4, SLC5A8, SLFN13, SMC5, SMOC2, SMURF2, SOX1, SOX9, SPAG4, SPANXB1, SPATA19, SPEG, SPIB, SPINK13, SPINT3, SPOCK2, SPRR4, SPRYD7, SRGN, ST6GAL2, STK38L, STMN2, STX1B, STX3, SULT1B1, SYT10, SYT11, TACO1, TAF4B, TAS2R4, TAS2R5, TASL, TDO2, TEKT3, TENT5B, TFAP2B, TFAP4, TFF1, TFF3, TGFBR3, THRSP, TLNRD1, TMEM132C, TMEM187, TMEM200A, TMEM266, TMEM59L, TMOD2, TMSB10, TMSB15B, TNFAIP2, TNFRSF21, TNFSF11, TOX, TP53TG1, TPCN1, TPH1, TPM2, TRAPPC6B, TRBV19, TRIM23, TRIM40, TRIM49, TRPS1, TRPV2, TSNAXIP1, TSPAN15, TSPAN19, TSPYL2, TTC29, TTR, TUBB2A, UBXN10, UBXN2A, UCMA, USF1, USP13, USP29, USP54, VCX2, VGF, VGLL1, VWC2, VWDE, WDR54, WFDC10B, WRAP53, XIRP2, ZAP70, ZBTB4, ZC3H7B, ZC3HC1, ZCCHC2, ZFHX4, ZFP36, ZG16B, ZNF132, ZNF138, ZNF215, ZNF226, ZNF286A, ZNF354C, ZNF383, ZNF404, ZNF7, ZNF765, ZNF771, ZNF776 (PMID 22316170)
- AAR2, ABCA12, ABHD4, ABLIM3, ABRACL, ADA, ADAMTS9, ADGRG1, AFP, AK1, AKAP12, AKR1B1, AKR1C3, ALAS1, ALKAL2, AMACR, AMPD3, ANKEF1, ANKRD10, ANKRD13C-DT, AOX1, APLP1, APOBEC3B, APOBEC3C, ARHGEF3, ARL5B, ARL8A, ASCC3, ASF1A, ATF3, ATP1A2, ATP2A2, ATP6V0E2, BAG3, BCL2A1, BCL3, BHMT2, BIK, BLCAP, BLOC1S2, BLVRB, BMF, BRF2, BTG1, BTG2, BTG3, BYSL, C10orf88, C12orf75, C1S, C3orf52, C8orf76, CA2, CAPN2, CARD6, CAVIN2, CAVIN3, CCDC178, CCDC198, CCDC51, CCDC86, CCDC90B, CCDC92, CCDC9B, CCL15, CCL20, CCNE2, CCR6, CCR7, CD109, CD14, CD163L1, CD3D, CD9, CDC14B, CDC7, CDH10, CDIP1, CEL, CERS5, CES2, CLDN23, CLDN4, CLDND1, CLMP, CLTB, CLTRN, CMBL, CNNM4, COL1A1, COL4A2, COLEC12, COMP, COX14, CPEB4, CPVL, CRYAB, CRYM, CSTA, CYB561A3, CYBC1, CYFIP2, CYP24A1, CYP2J2, CYP2U1, CYP3A5, CYP4F11, CYSTM1, DCN, DCUN1D3, DEDD2, DEFB1, DEPDC7, DEPTOR, DGKA, DLX2, DNTTIP2, DPYSL4, DRAM1, DSC3, DUSP14, DUSP6, DYNLT2B, ECT2, EEF1A2, EGR2, EID1, EIF2AK4, ELF3, ELF4, ELOVL3, EPB41L1, EPHA2, ESAM, EVA1B, F2R, F3, FADS3, FAH, FAM110B, FAM241B, FAM50A, FAM53C, FBXL5, FBXO2, FBXO30, FOSL1, FOXC1, FOXQ1, FRMD6 (PMID 20106945)
- FST, FXYD2, FZD7, GABARAPL1, GABRE, GAD1, GALNT7, GASK1B, GBP2, GBP3, GCKR, GCLC, GCNA, GCNT2, GLA, GLIPR1, GLS, GLS2, GNA13, GNAI1, GOLM1, GOLT1A, GPAT3, GPATCH2L, GPR87, GPRC5B, GRIA3, GSDME, H2AC11, H2BC10, H2BC12, H2BC21, H2BC8, H4C4, H4C8, HBEGF, HCP5, HEBP1, HIPK2, HMOX1, HOPX, HSCB, HSD17B2, HSPA12A, HSPA1A, HSPA1B, HSPA4L, HSPB8, ICAM4, IGDCC4, IGFBP7, IKBIP, IL17RB, IL1R2, INKA2, INPP1, IP6K3, IRF9, ISCU, ISX, ITIH5, KCNMB4, KEAP1, KIAA0930, KITLG, KLHDC8B, KRT15, KRTAP3-1, LACC1, LACTB2, LAIR2, LDAF1, LEFTY1, LGALS1, LIF, LIM2, LINC00242, LINC00467, LPXN, LRP10, LRP11, LRRC37A3, LRRIQ3, LRRN4, LUM, LURAP1L, LY96, LYVE1, MAFF, MAGEA11, MAP3K8, MAPK13, MARCHF2, MAT2A, MB21D2, MBL2, MCCC1, MCM2, MCM3AP-AS1, MGME1, MGST1, MICALL1, MICB, MICOS10, MIR22HG, MMP7, MN1, MR1, MRAS, MRM1, MRM3, MRPL18, MRPL49, MRPS6, MVP, MX2, MYC, MYOF, NABP1, NANOS1, NAT8, NCF2, NDRG4, NECTIN4, NEIL3, NEURL2, NFE2L2, NFKBIE, NHERF2, NKAIN1, NKD2, NLRC5, NMB, NME1, NOP16, NOP56, NOPCHAP1, NPTX2, NQO2, NRBP2, NRP1, NTPCR, NUDT12, NUDT14, NUPR1, NXPE3, OLFML3, OPN3, ORMDL2, OSR2 (PMID 20106945)
- OTUB2, P2RX5, PABPC1L, PALLD, PAQR5, PARP14, PARP9, PAX6, PDCD4, PDE4C, PEA15, PELO, PFKP, PGBD1, PGF, PHLDA2, PHLDA3, PIDD1, PLA2G10, PLAU, PLEKHF1, PLEKHO1, PLK3, PLTP, POLH, POU4F1, PPIL6, PPM1D, PPP1R14C, PPP1R15A, PRAP1, PRKAB1, PRKX, PROCR, PRRG1, PRSS23, PSAT1, PTCHD4, PTGR2, PTPRE, PTPRJ, PYCARD, RAB31, RAB3B, RAP1GAP, RAP2B, RASD1, RBKS, RBM24, RBM47, RBP1, RBPMS2, RCAN1, REEP2, RETSAT, REV3L, RGCC, RGMB, RGS10, RGS20, RHBDD2, RHBDF2, RIPPLY3, RNF103, RNF19B, RPL27A, RPPH1, RPS27L, RRAS, RSL1D1, RTN1, S100A11, S100A13, S100A2, S100A6, S100A8, S1PR3, SACS, SAMD5, SCG5, SCGB2A1, SCHIP1, SCNN1A, SDC1, SDHAF4, SERPINA7, SERPINB9, SERPINE1, SERPINE2, SFN, SGK2, SH2B3, SH2D5, SH3BGRL3, SH3BP4, SHCBP1, SLC14A1, SLC16A4, SLC22A4, SLC25A19, SLC25A28, SLC26A11, SLC30A1, SLC35E2A, SLC37A2, SLC39A1, SLC39A10, SLC39A4, SLC39A9, SLC3A2, SLC40A1, SLC44A5, SLC47A2, SLC4A11, SLC5A11, SLC66A3, SLC67A1, SLC6A6, SLC7A5, SLC9A9, SLCO2A1, SMG8, SMIM14, SMOX, SNHG15, SNORC, SOCS2, SOS1, SOX4, SPAG1, SPINK1, SPRED1, SPSB1, SQOR, SQSTM1, SRPX, SRPX2, SRXN1, STBD1, STEAP3, STOM, SULF2, SUMO4, SYNGR3, SYNM, SYTL1, TAB3, TAC1, TAF10, TAF13 (PMID 20106945)
- TAP1, TDRD6, TENT5A, TENT5C, TEX30, TGFB1I1, THAP10, TICAM2, TIGAR, TIMP1, TIMP2, TM7SF3, TMEM138, TMEM140, TMEM185B, TMEM41A, TMEM67, TMEM68, TNFAIP8, TNFRSF10A, TNFRSF11A, TNNC1, TNNI3, TOB1, TOB2, TOP2A, TP53I3, TP53INP1, TPBG, TREM2, TRIM21, TRIM22, TRIM35, TRIM38, TTC17, TUBA1A, TUBA4A, TUBA4B, TUBB3, TUBB6, TUFT1, TXNRD1, TYMS, TYRP1, UBASH3B, UCP2, UGCG, UNKL, USP2, VAMP5, VAMP8, VNN1, WBP1L, WNT11, ZBTB38, ZIC2, ZKSCAN8, ZNF114, ZNF211, ZNF280A, ZNF395, ZNF440, ZNF468, ZNF513, ZNF596, ZNF746, ZNFX1, ZSCAN4 (PMID 20106945)

Compound: Benzo(a)pyrene (MeSH D001564)
